MNXR96025: R group artificial flux

Reaction: 2 (6Z,9Z,12Z,15Z,18Z)-tetracosapentaenoyl-CoA (MNXM1103884) [side 1] + 6 FADH2 (MNXM1105762) [side 2] + 4 NADPH (MNXM738702) [side 2] = 6 FAD (MNXM1364149) [side 2] + 3 R group 5 Coenzyme A homo sapiens (MNXM4800) [side 1] + 4 NADP(+) (MNXM5) [side 2]
Not balanced or not checked. Transport between compartments.
Compounds:
- (6Z,9Z,12Z,15Z,18Z)-tetracosapentaenoyl-CoA (MNXM1103884; chebi:74084), C45H68N7O17P3S, charge -4, SMILES CCCCC/C=C\C/C=C\C/C=C\C/C=C\C/C=C\CCCCC(=O)SCCNC(=O)CCNC(=O)[C@H](O)C(C)(C)COP(=O)([O-])OP(=O)([O-])OC[C@H]1O[C@@H](N2C=NC3=C2N=CN=C3N)[C@H](O)[C@@H]1OP(=O)([O-])[O-]
- FADH2 (MNXM1105762; chebi:58307), C27H33N9O15P2, charge -2, SMILES CC1=CC2=C(C=C1C)N(C[C@H](O)[C@H](O)[C@H](O)COP(=O)([O-])OP(=O)([O-])OC[C@H]1O[C@@H](N3C=NC4=C3N=CN=C4N)[C@H](O)[C@@H]1O)C1=C(N2)C(=O)NC(=O)N1
- NADPH (MNXM738702; chebi:57783), C21H26N7O17P3, charge -4, SMILES NC(=O)C1=CN([C@@H]2O[C@H](COP(=O)([O-])OP(=O)([O-])OC[C@H]3O[C@@H](N4C=NC5=C4N=CN=C5N)[C@H](OP(=O)([O-])[O-])[C@@H]3O)[C@@H](O)[C@H]2O)C=CC1
- FAD (MNXM1364149; chebi:57692), C27H33N9O15P2, charge 0, SMILES CC1=CC2=C(C=C1C)N(C[C@H](O)[C@H](O)[C@H](O)COP(=O)(O)OP(=O)(O)OC[C@H]1O[C@@H](N3C=NC4=C3N=CN=C4N)[C@H](O)[C@@H]1O)C1=NC(=O)NC(=O)C1=N2
- R group 5 Coenzyme A homo sapiens (MNXM4800; biggM:R5coa_hs)
- NADP(+) (MNXM5; chebi:58349), C21H25N7O17P3, charge -3, SMILES NC(=O)C1=CC=C[N+]([C@@H]2O[C@H](COP(=O)([O-])OP(=O)([O-])OC[C@H]3O[C@@H](N4C=NC5=C4N=CN=C5N)[C@H](OP(=O)([O-])[O-])[C@@H]3O)[C@@H](O)[C@H]2O)=C1

The same reaction in each source database:
- BiGG ARTFR54 (R group artificial flux): 3 Flavin adenine dinucleotide oxidized [mitochondrion] + 2 Nicotinamide adenine dinucleotide phosphate [mitochondrion] + 1.5 R group 5 Coenzyme A homo sapiens [cytosol] = 3 Flavin adenine dinucleotide reduced [mitochondrion] + 2 H+ [mitochondrion] + 2 Nicotinamide adenine dinucleotide phosphate - reduced [mitochondrion] + Tetracosapentaenoyl coenzyme A, n-6 [cytosol]
